EC 1.1.1.291: 2-hydroxymethylglutarate dehydrogenase (BRENDA)
Reaction: (S)-2-hydroxymethylglutarate + NAD+ = 2-formylglutarate + NADH + H+
Class: Oxidoreductases > Acting on the CH-OH group of donors > With NAD+ or NADP+ as acceptor
Synonyms: HgD
KEGG pathways: Microbial metabolism in diverse environments; Nicotinate and nicotinamide metabolism; Valine, leucine and isoleucine degradation
MetaCyc pathways: L-valine degradation I; nicotinate degradation III

Alhapel, A.; Darley, D.J.; Wagener, N.; Eckel, E.; Elsner, N.; Pierik, A.J. Molecular and functional analysis of nicotinate catabolism in Eubacterium barkeri (2006), Proc. Natl. Acad. Sci. USA, 103, 12341-12346.
Organisms: Eubacterium barkeri
Natural substrates and products: 2-formylglutarate + NADH + H+ -> 2-hydroxymethylglutarate + NAD+ (the enzyme forms part of the nicotinate-fermentation catabolism pathway in Eubacterium barkeri)
Substrates and products: 2-hydroxymethylglutarate + NAD+ <=> 2-formylglutarate + NADH + H+
Cofactors: NAD+ (no activity with NADP+); NADH
KM: 0.1 mM for NAD+; 1.1 mM for 2-hydroxymethylglutarate
Subunits: tetramer (4 * 32000, SDS-PAGE)
Molecular weight: 32000 Da (4 * 32000, SDS-PAGE)
Oxidation stability: instability under anaerobic conditions
Cloning: expression in Escherichia coli
Names used: HgD